Organism: Homo sapiens

Components:
Histone H3 (CHEBI:234587)
Histone H4 (CHEBI:234588)
IPO4 (Importin-4, UniProt Q8TEX9), 1 copy
ASF1B (Histone chaperone ASF1B, UniProt Q9NVP2), 1 copy

PDB structures: 7UNK
Evidence: physical interaction evidence used in manual assertion (ECO:0000353); emdb:EMD-26625
References: PMID 30177573, PMID 22407294, PMID 22615379, PMID 36103578, PMID 29408485, PMID 21454524

Complex: Cytosolic ASF1B-IPO4 histone H3-H4 chaperone-importin complex
Complex Portal accession: CPX-26613
Also called: ASF1B-RANBP4 complex; ASF1B-IMP4B complex

ASF1B, a histone chaperone, forms a cytosolic complex with Importin-4 (IPO4) and newly synthesized histones H3 and H4, facilitating their transport into the nucleus for chromatin assembly. Complex components specifically recognize histone H3 monomethylated at lysine 9 (H3K9me1) and histone H4 diacetylated at lysines 5 and 12 (H4K5ac, H4K12ac), modifications characteristic of newly made histones. These post-translational marks are acquired in a stepwise fashion during histone maturation, beginning shortly after synthesis, and help guide the histones through their processing and transport stages. ASF1B not only shields the H3-H4 dimer to prevent premature tetramer formation but also facilitates its binding to IPO4, ensuring proper nuclear import. This sequential, modification-dependent process ensures that only properly processed histones are delivered into the nucleus for incorporation into chromatin.

Properties: ASF1B modulates the binding of histone H3-H4 to IPO4. IPO4 recognizes the nuclear localization sequence located at the N-terminal tail of H3 in the IPO4-H3-H4-ASF1B complex. IPO4’s C-terminal binds histone H3, while H3’s Lys-14 contributes to interaction with IPO4. ASF1B binds to the tetramer interface between H3-H4 dimers and is subsequently transported by IPO4 to other histone chaperones in the nucleus.

Gene Ontology: protein import into nucleus (GO:0006606); H3-H4 histone complex chaperone activity (GO:0000510)